CENATAC (Homo sapiens): relations recorded in Comparative Toxicogenomics Database
This database curates links between chemicals and genes. Its gene-to-gene pairs are inferred by rule, often only because both genes are linked to the same chemical, so the cited papers may not show a direct effect.

CENATAC has its expression controlled by INS [PMID 28628672]; NOG [PMID 27188386].
CENATAC is affected by 3-isobutyl-1-methyl-7H-xanthine [PMID 28628672]; 4,4'-sulfonyldiphenol [PMID 28628672]; 5-aza-2'-deoxycytidine [PMID 23300844]; CGP 52608 [PMID 28238834]; CH-223191 [PMID 28655636]; N(alpha)-methyl-L-tryptophan [PMID 31054353]; Silver [PMID 26014281]; acrylamide [PMID 32763439]; atrazine [PMID 22378314]; bisphenol A [PMID 25047013, 25181051, 28628672, 34947998]; cadmium atom [PMID 35301059]; carbamazepine [PMID 25979313]; cisplatin [PMID 23300844]; crocidolite asbestos [PMID 29523930]; cyclosporin A [PMID 20106945]; dexamethasone [PMID 28628672]; dorsomorphin [PMID 27188386]; formaldehyde [PMID 23649840]; indometacin [PMID 28628672]; methyl methanesulfonate [PMID 23649840]; phenylmercury acetate [PMID 26272509, 27188386]; silicon dioxide [PMID 25895662]; valproic acid [PMID 23179753, 25979313, 28001369].
CENATAC is in a complex with RORA.